STAM-DT (Homo sapiens): relations recorded in Comparative Toxicogenomics Database
This database curates links between chemicals and genes. Its gene-to-gene pairs are inferred by rule, often only because both genes are linked to the same chemical, so the cited papers may not show a direct effect.

STAM-DT has its state changed by AQP7 [PMID 11972053, 32406909]; AQP9 [PMID 11972053, 19341753, 32406909]; AS3MT [PMID 28537708, 32406909]; CTSL [PMID 23968587, 32406909]; GSTO1 [PMID 16930657, 32406909]; PNP [PMID 12928150, 19248796, 32406909]; SLCO1B1 [PMID 16479312, 32406909].
STAM-DT is affected by BKM120 [PMID 36139627]; arsenite(3-) [PMID 32406909]; sodium dodecyl sulfate [PMID 31734321]; sotorasib [PMID 36139627]; trametinib [PMID 36139627].
STAM-DT is in a complex with G3BP1.